Phenol
Drosophila melanogaster, Comparative Toxicogenomics Database, MeSH D019800

Phenol results in decreased expression of mRNA:
- GstD4, GstD7 (PMID 16161104)
